Nfa20840 regulon
Rhodococcus sp. RHA1, RegPrecise 3

Regulator family: GntR/Others
Regulator locus tag: RHA1_ro03016, RHA1_ro03856
Regulog: Nfa20840 - Nocardiaceae
Regulator type: Transcription factor
Size: 11 genes in 5 operons
Method: comparative genomics reconstruction; positions are relative to the first gene's start codon

Regulated operons:
Operon Arth_3540-Nfa20840-Arth_3542-nfa20860-RHA1_ro03853-nfa20880-nfa20890
  Site: CCGGTCGTATACAACTGG at -204 (score 5.1)
  Arth_3540 (RHA1_ro03857): Major facilitator superfamily transporter
  Nfa20840 (RHA1_ro03856): Transcriptional regulator, GntR family
  Arth_3542 (RHA1_ro03855): Nitrilase/cyanide hydratase and apolipoprotein N-acyltransferase
  nfa20860 (RHA1_ro03854): dihydroorotate dehydrogenase
  RHA1_ro03853: 4-hydroxyphenylacetate 3-monooxygenase (EC 1.14.13.3)
  nfa20880 (RHA1_ro03852): cupin 2 domain-containing protein
  nfa20890 (RHA1_ro03851): NADH-FMN oxidoreductase
Operon Arth_3540-2
  Site: CGTCTTGTATACAGCAAG at -106 (score 5.6)
  Arth_3540-2 (RHA1_ro03017): Major facilitator superfamily transporter
Operon Arth_3539
  Site: CTTGCTGTATACAAGACG at -114 (score 5.6)
  Arth_3539 (RHA1_ro03018): Protein of unknown function DUF2848
Operon Nfa20840
  Sites: TGTGGTGTATACATATTG at -19 (score 4.7); CATATTGTATGCAGGAAA at -8 (score 4.3)
  Nfa20840 (RHA1_ro03016): Transcriptional regulator, GntR family
Operon Arth_3542-3
  Sites: TTTCCTGCATACAATATG at -53 (score 4.3); CAATATGTATACACCACA at -42 (score 4.7)
  Arth_3542-3 (RHA1_ro03015): Nitrilase/cyanide hydratase and apolipoprotein N-acyltransferase
